Pathway figure: Undercover Agents of Infection: The Stealth Strategies of T4SS-Equipped Bacterial Pathogens
Paper: Undercover Agents of Infection: The Stealth Strategies of T4SS-Equipped Bacterial Pathogens. Arthur Bienvenu, et al. Toxins (Basel). 2021 Oct;13(10):713. PMC8539587, F2

Caption: Modulation of the host transcriptional landscape by bacterial pathogens. T4SS-equipped bacterial pathogens manipulate the host transcriptional response to infection by subverting the NF-kB signalling pathway or remodelling the host epigenome. Unidentified O. tsutsugamushi effector proteins stabilise IkB, thereby preventing NF-kB translocation to the nucleus. Furthermore, this microbe also translocates the ankyrin repeat effector proteins Ank1 and Ank6, promoting the nuclear export of p65. On the contrary, the C. burnetii effector protein NopA sequesters Ran at nucleoli, thereby perturbing nucleocytoplasmic traffic preventing the nuclear import of p65 and IRF3 transcription factors. Infections by H. pylori and A. phagocytophilum trigger an increase in DNA methylation, silencing transcription, whereas other bacteria specifically target histones after translational modifications. The L. pneumophila effector RomA/LegAS4 targets histone H3 methylation. RomA promotes trimethylation at lysine 14, whereas LegAS4 promotes the dimethylation of lysine 4. The B. anthracis effector BaSET promotes trimethylation of histone H1, whereas the A. phagocytophilum effector AnkA subverts HDAC1 function, promoting histone de-acetylation.
